enviPath rule Phenol > Phenylphosphate: [#8:1]([H])-[c:11]1[c:6]([H])[c:7]([H])[c:8]([H])[c:9]([H])[c:10]([H])1>>[#8]P([#8-])(=O)[#8:1]-[c:11]1[c:6]([H])[c:7]([H])[c:8]([H])[c:9]([H])[c:10]([H])1

[#8:1]([H])-[c:11]1[c:6]([H])[c:7]([H])[c:8]([H])[c:9]([H])[c:10]([H])1
[#8]P([#8-])(=O)[#8:1]-[c:11]1[c:6]([H])[c:7]([H])[c:8]([H])[c:9]([H])[c:10]([H])1